SynGO synapse annotation of Rpl5
GO-CAM causal activity model. Organism: Mus musculus.
Rationale: The protein co-purifies with post-synaptic densities in a purification scheme starting from juvenile mouse hippocampus, and is identified by mass spectrometry. - The protein is listed in Sup.Table S12 tab "other fractions".. Experimental description: "juvenile mouse hippocampus"

Annotated activities:
1. activity of Rpl5 [cell fractionation, mass spectrometry: PMID 25211037]
   occurs in: synapse (part of hippocampal formation) [PMID 25211037]

Gene products: Rpl5